A KEGG ortholog group

Reactions catalysed
- Premithramycin A1 + dTDP-D-oliose <=> Premithramycin A2' + dTDP (R06717)

Pathways
- Biosynthesis of type II polyketide products (map01057)
- Metabolic pathways (map01100)
- Biosynthesis of secondary metabolites (map01110)

Modules
- Mithramycin biosynthesis, 4-demethylpremithramycinone => mithramycin (M00782)

Functional classification
- KEGG Orthology (KO) > Brite Hierarchies > Protein families: metabolism > Polyketide biosynthesis proteins
- Polyketide biosynthesis proteins > Polyketide tailoring proteins > this ortholog

Name of this ortholog: glycosyltransferase
KEGG ortholog K15961
Symbol: mtmGIII
EC: 2.4.1.-

Cross-references
- CAZy: GT1

References
- Blanco G et al. Characterization of two glycosyltransferases involved in early glycosylation steps during biosynthesis of the antitumor polyketide mithramycin by Streptomyces argillaceus. Mol Gen Genet 262:991-1000 (2000) doi:10.1007/PL00008667
